a cis,cis-delta5,23-C42:2-[acp] (cpd28429) in ModelSEED biochemistry

formula C56H104N3O9PR2S, charge 0; SMILES *[NH2+][C@@H](COP(=O)([O-])OCC(C)(C)[C@@H](O)C(=O)NCCC(=O)NCCSC(=O)CCC/C=C\CCCCCCCCCCCCCCCC/C=C\CCCCCCCCCCCCCCCCCC)C(*)=O

Synonyms: cis-cis-D5-23-C42-2-ACPs

MetaCyc cis-cis-D5-23-C42-2-ACPs

Formed in:
- NADH + H+ + a trans-delta2-cis,cis-delta5,23-C42:3-[acp] <=> NAD + a cis,cis-delta5,23-C42:2-[acp] (rxn26595, EC 1.3.1.10)
Consumed in:
- Malonyl-acyl-carrierprotein- + a cis,cis-delta5,23-C42:2-[acp] <=> CO2 + Holo-ACP-Synthases + a cis,cis-delta7,25-3-oxo-C44:2-[acp] (rxn26627, EC 2.3.1.179)
- Malonyl-acyl-carrierprotein- + a cis,cis-delta5,23-C42:2-[acp] <=> CO2 + ACP + a cis,cis-delta7,25-3-oxo-C44:2-[acp] (rxn46224)